# JADE2 (jade family PHD finger 2)

Organism: Homo sapiens
Source: CollecTRI2
Regulator class: candidate transcription cofactor
Content: signed links from curated resources and from text mining of abstracts (ExTRI2); counts in brackets are statements of an increase or a decrease

Activated targets (1):
- RAC1 (Rac family small GTPase 1): ExTRI2; PMID 36008159

Repressed targets (1):
- KDM1A (lysine demethylase 1A): ExTRI2; PMID 25018020

Targets with no sign in the literature, given a positive sign by the database's default rules (5):
- APCDD1 (APC down-regulated 1): ExTRI2; PMID 30993080
- SHH (sonic hedgehog signaling molecule): ExTRI2; PMID 30993080
- TGFB1 (transforming growth factor beta 1): ExTRI2; PMID 30993080
- WNT1 (Wnt family member 1): ExTRI2; PMID 30993080
- WNT3A (Wnt family member 3A): ExTRI2; PMID 30993080
